Lymphocyte antigen 96 (gene LY96, UniProt Q9Y6Y9, HMDBP13763); also called Ly-96, ESOP-1, Protein MD-2

Organism: Homo sapiens
Specific function: Binds bacterial lipopolysaccharide (LPS) (PubMed:17803912, PubMed:17569869). Cooperates with TLR4 in the innate immune response to bacterial lipopolysaccharide (LPS), and with TLR2 in the response to cell wall components from Gram-positive and Gram-negative bacteria (PubMed:11160242, PubMed:11593030). Enhances TLR4-dependent activation of NF-kappa-B (PubMed:10359581). Cells expressing both LY96 and TLR4, but not TLR4 alone, respond to LPS (PubMed:10359581).

Pathways:
Lipid and atherosclerosis (map05417); NF-kappa B signaling pathway (map04064); Pertussis (map05133); Salmonella infection (map05132); Toll-like receptor signaling pathway (map04620); Toxoplasmosis (map05145)

Associated metabolites:
Lipopolysaccharide

Gene Ontology:
Biological process: negative regulation of MyD88-independent toll-like receptor signaling pathway; toll-like receptor 4 signaling pathway; TRIF-dependent toll-like receptor signaling pathway; cellular defense response; positive regulation of tumor necrosis factor production; toll-like receptor signaling pathway; I-kappaB kinase/NF-kappaB cascade; MyD88-independent toll-like receptor signaling pathway; necroptotic process; positive regulation of lipopolysaccharide-mediated signaling pathway; detection of lipopolysaccharide; MyD88-dependent toll-like receptor signaling pathway; innate immune response; apoptotic signaling pathway; cell surface receptor signaling pathway; cellular response to lipopolysaccharide; inflammatory response; response to lipopolysaccharide
Cellular component: plasma membrane; extracellular space; lipopolysaccharide receptor complex; intrinsic component of plasma membrane; endosome membrane
Molecular function: coreceptor activity; lipopolysaccharide immune receptor activity; lipopolysaccharide binding; Toll-like receptor 4 binding

References:
PMID 15489334, PMID 16421571, PMID 18810425, PMID 17803912, PMID 11274165, PMID 10359581, PMID 10891475, PMID 11435474, PMID 11160242, PMID 11593030, PMID 12642668